S-adenosyl-L-methionine biosynthesis in Tropheryma whipplei (strain Twist) (Whipple's bacillus)

Class: Amino-acid biosynthesis

Sub-pathway: S-adenosyl-L-methionine from L-methionine
Step 1 of 1: S-adenosylmethionine synthase, gene metK (TWT_360), UniProt Q83GE4, EC 2.5.1.6
  L-methionine + ATP + H2O = S-adenosyl-L-methionine + phosphate + diphosphate [RHEA:21080]
  Cofactors: Mg(2+), K(+)
  Location: Cytoplasm
  Function: Catalyzes the formation of S-adenosylmethionine (AdoMet) from methionine and ATP. The overall synthetic reaction is composed of two sequential steps, AdoMet formation and the subsequent tripolyphosphate hydrolysis which occurs prior to release of AdoMet from the enzyme.
  Evidence for the pathway: by sequence model
